OptFlux repository model iTT548: Transport, Extracellular
Organism: an organism that the file does not name
70 reactions and 46 genes.

- Adenosine 5'-triphosphate (ATP) [cytoplasm] + Water [cytoplasm] + D-Glucose [extracellular] => Adenosine 5'-diphosphate (ADP) [cytoplasm] + Orthophosphate [cytoplasm] + Hydron [cytoplasm] + D-Glucose [cytoplasm]. Glucose transport via ABC transporter, encoded by (TTC0326 or TTC0327) and TTC0328.
- Hydron [extracellular] + Orthophosphate [extracellular] <=> Orthophosphate [cytoplasm] + Hydron [cytoplasm]. Phosphate transport, encoded by TTC1724 and TTC1725.
- 2 Hydron [extracellular] + Fumarate [extracellular] <=> 2 Hydron [cytoplasm] + Fumarate [cytoplasm]. Fumarate transport via proton symport, encoded by TT_P0033.
- 2 Hydron [extracellular] + L-Malate [extracellular] <=> 2 Hydron [cytoplasm] + L-Malate [cytoplasm]. L-Malate transport via proton symport, encoded by TT_P0033.
- Hydron [extracellular] + D-Ribose [extracellular] <=> Hydron [cytoplasm] + D-Ribose [cytoplasm]. D-Ribose transport via proton symport, encoded by TTC0734 and (TTC1505 or TTC1504) and TTC0733.
- 2 Hydron [extracellular] + Succinate [extracellular] <=> 2 Hydron [cytoplasm] + Succinate [cytoplasm]. Succinate transport via proton symport, encoded by TT_P0033.
- Water [extracellular] <=> Water [cytoplasm]. Water transport, no gene assigned.
- Oxygen [extracellular] => Oxygen [cytoplasm]. Oxygen transport, no gene assigned.
- Sulfate [extracellular] => Sulfate [cytoplasm]. Sulfate transport, no gene assigned.
- Carbon dioxide [cytoplasm] <=> Carbon dioxide [extracellular]. Carbon dioxide transport, no gene assigned.
- Acetate [extracellular] <=> Acetate [cytoplasm]. Acetate transport, no gene assigned.
- D-Alanyl-D-alanine [extracellular] <=> D-Alanyl-D-alanine [cytoplasm]. D-Alanyl-D-alanine transport via ABC system, encoded by (TTC1270 or TTC0972) and TTC0973.
- L-Arginine [extracellular] <=> L-Arginine [cytoplasm]. L-Arginine transport, no gene assigned.
- L-Asparagine [extracellular] <=> L-Asparagine [cytoplasm]. L-Asparagine transport, no gene assigned.
- Citrate [extracellular] <=> Citrate [cytoplasm]. Citrate transport, no gene assigned.
- Ethanol [extracellular] <=> Ethanol [cytoplasm]. Ethanol transport, no gene assigned.
- D-Fructose 1-phosphate [extracellular] <=> D-Fructose 1-phosphate [cytoplasm]. D-Fructose 1-phosphate transport, no gene assigned.
- L-Fuculose 1-phosphate [extracellular] <=> L-Fuculose 1-phosphate [cytoplasm]. L-Fuculose 1-phosphate transport, no gene assigned.
- Ferrous ion [extracellular] <=> Ferrous ion [cytoplasm]. Ferrous ion transport via diffusion, encoded by TTC0354 or TTC0776 or TTC1358.
- Adenosine 5'-triphosphate (ATP) [cytoplasm] + Water [cytoplasm] + D-Fructose [extracellular] => Adenosine 5'-diphosphate (ADP) [cytoplasm] + Orthophosphate [cytoplasm] + Hydron [cytoplasm] + D-Fructose [cytoplasm]. D-Fructose transport via ABC transporter, encoded by (TTC0326 or TTC0327) and TTC0328.
- alpha-D-Glucosamine 1-phosphate [extracellular] <=> alpha-D-Glucosamine 1-phosphate [cytoplasm]. alpha-D-Glucosamine 1-phosphate transport, no gene assigned.
- D-Glucosamine 6-phosphate [extracellular] <=> D-Glucosamine 6-phosphate [cytoplasm]. D-Glucosamine 6-phosphate transport, no gene assigned.
- Glycolaldehyde [extracellular] <=> Glycolaldehyde [cytoplasm]. Glycolaldehyde transport, no gene assigned.
- D-Glutamate [extracellular] <=> D-Glutamate [cytoplasm]. D-Glutamate transport, no gene assigned.
- Glycolate [extracellular] <=> Glycolate [cytoplasm]. Glycolate transport, no gene assigned.
- D-Glycerate [extracellular] <=> D-Glycerate [cytoplasm]. D-Glycerate transport, no gene assigned.
- Glycerol [extracellular] <=> Glycerol [cytoplasm]. Glycerol transport, no gene assigned.
- Glycine [extracellular] <=> Glycine [cytoplasm]. Glycine transport, no gene assigned.
- Hydrogen sulfide [extracellular] => Hydrogen sulfide [cytoplasm]. Hydrogen sulfide transport, no gene assigned.
- L-Homocysteine [extracellular] <=> L-Homocysteine [cytoplasm]. L-Homocysteine transport, no gene assigned.
- Adenosine 5'-triphosphate (ATP) [cytoplasm] + Water [cytoplasm] + L-Isoleucine [extracellular] => L-Isoleucine [cytoplasm] + Adenosine 5'-diphosphate (ADP) [cytoplasm] + Orthophosphate [cytoplasm]. L-Isoleucine transport via ABC system, encoded by ((TTC0219 or TTC0334 or TTC0970 or TTC0600 or TTC0083) and (TTC0218 or TTC0335 or TTC0969 or TTC0078)) and ((TTC0220 or TTC0337 or TTC0598 or TTC0967 or TTC0080) and (TTC216 or TTC0968 or TTC0081)).
- L-Lysine [extracellular] <=> L-Lysine [cytoplasm]. L-Lysine transport, no gene assigned.
- Adenosine 5'-triphosphate (ATP) [cytoplasm] + Water [cytoplasm] + Maltose [extracellular] => Adenosine 5'-diphosphate (ADP) [cytoplasm] + Orthophosphate [cytoplasm] + Hydron [cytoplasm] + Maltose [cytoplasm]. Maltose transport via ABC transporter, encoded by ((TTC1287 or TTC1286) and TTC1288) or ((TTC1628 or TTC1629) and TTC1627) or ((TTC0612 or TTC0613) and TTC0615).
- Adenosine 5'-triphosphate (ATP) [cytoplasm] + Water [cytoplasm] + Isomaltose [extracellular] => Adenosine 5'-diphosphate (ADP) [cytoplasm] + Orthophosphate [cytoplasm] + Hydron [cytoplasm] + Isomaltose [cytoplasm]. Isomaltose transport via ABC transporter, no gene assigned.
- D-Mannose 1-phosphate [extracellular] <=> D-Mannose 1-phosphate [cytoplasm]. D-Mannose 1-phosphate transport, no gene assigned.
- D-Mannose 6-phosphate [extracellular] <=> D-Mannose 6-phosphate [cytoplasm]. D-Mannose 6-phosphate transport, no gene assigned.
- Adenosine 5'-triphosphate (ATP) [cytoplasm] + Water [cytoplasm] + D-Mannose [extracellular] => Adenosine 5'-diphosphate (ADP) [cytoplasm] + Orthophosphate [cytoplasm] + Hydron [cytoplasm] + D-Mannose [cytoplasm]. D-Mannose transport via ABC transporter, encoded by (TTC0326 or TTC0327) and TTC0328.
- L-Phenylalanine [extracellular] <=> L-Phenylalanine [cytoplasm]. L-Phenylalanine transport, no gene assigned.
- L-Proline [extracellular] <=> L-Proline [cytoplasm]. L-Proline transport, no gene assigned.
- D-Sorbitol [extracellular] <=> D-Sorbitol [cytoplasm]. D-Sorbitol transport, no gene assigned.
- L-Serine [extracellular] <=> L-Serine [cytoplasm]. L-Serine transport, no gene assigned.
- Sulfite [extracellular] <=> Sulfite [cytoplasm]. Sulfite transport, no gene assigned.
- Adenosine 5'-triphosphate (ATP) [cytoplasm] + Water [cytoplasm] + Sucrose [extracellular] => Adenosine 5'-diphosphate (ADP) [cytoplasm] + Orthophosphate [cytoplasm] + Hydron [cytoplasm] + Sucrose [cytoplasm]. Sucrose transport via ABC transporter, encoded by ((TTC1287 or TTC1286) and TTC1288) or ((TTC1628 or TTC1629) and TTC1627) or ((TTC0612 or TTC0613) and TTC0615).
- Adenosine 5'-triphosphate (ATP) [cytoplasm] + Water [cytoplasm] + L-Alanine [extracellular] => L-Alanine [cytoplasm] + Adenosine 5'-diphosphate (ADP) [cytoplasm] + Orthophosphate [cytoplasm]. L-Alanine transport via ABC system, encoded by ((TTC0219 or TTC0334 or TTC0970 or TTC0600 or TTC0083) and (TTC0218 or TTC0335 or TTC0969 or TTC0078)) and ((TTC0220 or TTC0337 or TTC0598 or TTC0967 or TTC0080) and (TTC216 or TTC0968 or TTC0081)).
- L-Aspartate [extracellular] <=> L-Aspartate [cytoplasm]. L-Aspartate transport, no gene assigned.
- L-Cysteine [extracellular] <=> L-Cysteine [cytoplasm]. L-Cysteine transport, no gene assigned.
- L-Glutamate [extracellular] <=> L-Glutamate [cytoplasm]. L-Glutamate transport, no gene assigned.
- L-Methionine [extracellular] <=> L-Methionine [cytoplasm]. L-Methionine transport, no gene assigned.
- L-Threonine [extracellular] <=> L-Threonine [cytoplasm]. L-Threonine transport, no gene assigned.
- Adenosine 5'-triphosphate (ATP) [cytoplasm] + Water [cytoplasm] + L-Leucine [extracellular] => L-Leucine [cytoplasm] + Adenosine 5'-diphosphate (ADP) [cytoplasm] + Orthophosphate [cytoplasm]. L-Leucine transport via ABC system, encoded by ((TTC0219 or TTC0334 or TTC0970 or TTC0600 or TTC0083) and (TTC0218 or TTC0335 or TTC0969 or TTC0078)) and ((TTC0220 or TTC0337 or TTC0598 or TTC0967 or TTC0080) and (TTC216 or TTC0968 or TTC0081)).
- L-Tryptophan [extracellular] <=> L-Tryptophan [cytoplasm]. L-Tryptophan transport, no gene assigned.
- L-Tyrosine [extracellular] <=> L-Tyrosine [cytoplasm]. L-Tyrosine transport, no gene assigned.
- Adenosine 5'-triphosphate (ATP) [cytoplasm] + Water [cytoplasm] + L-Valine [extracellular] => L-Valine [cytoplasm] + Adenosine 5'-diphosphate (ADP) [cytoplasm] + Orthophosphate [cytoplasm]. L-Valine transport via ABC system, encoded by ((TTC0219 or TTC0334 or TTC0970 or TTC0600 or TTC0083) and (TTC0218 or TTC0335 or TTC0969 or TTC0078)) and ((TTC0220 or TTC0337 or TTC0598 or TTC0967 or TTC0080) and (TTC216 or TTC0968 or TTC0081)).
- Bicarbonate [extracellular] <=> Bicarbonate [cytoplasm]. Bicarbonate transport, no gene assigned.
- L-Lactate [extracellular] <=> L-Lactate [cytoplasm]. L-Lactate transport, no gene assigned.
- Ammonia [cytoplasm] <=> Ammonia [extracellular]. Ammonia transport, no gene assigned.
- Adenosine 5'-triphosphate (ATP) [cytoplasm] + Water [cytoplasm] + Trehalose [extracellular] => Adenosine 5'-diphosphate (ADP) [cytoplasm] + Orthophosphate [cytoplasm] + Hydron [cytoplasm] + Trehalose [cytoplasm]. Trehalose transport via ATP transporter, encoded by ((TTC1287 or TTC1286) and TTC1288) or ((TTC1628 or TTC1629) and TTC1627) or ((TTC0612 or TTC0613) and TTC0615).
- Magnesium [extracellular] => Magnesium [cytoplasm]. Magnesium transport via diffusion, encoded by TTC0695 or TTC1342.
- Heme [cytoplasm] => Heme [extracellular]. Heme export via diffusion, encoded by TTC1401 and TTC1402.
- D-Gluconate [extracellular] => D-Gluconate [cytoplasm]. D-Gluconate transport, no gene assigned.
- Adenosine 5'-triphosphate (ATP) [cytoplasm] + Water [cytoplasm] + Cellobiose [extracellular] => Adenosine 5'-diphosphate (ADP) [cytoplasm] + Orthophosphate [cytoplasm] + Hydron [cytoplasm] + Cellobiose [cytoplasm]. Cellobiose transport via ABC system, encoded by ((TTC1287 or TTC1286) and TTC1288) or ((TTC1628 or TTC1629) and TTC1627) or ((TTC0612 or TTC0613) and TTC0615).
- Adenosine 5'-triphosphate (ATP) [cytoplasm] + Water [cytoplasm] + Paltinose [extracellular] => Adenosine 5'-diphosphate (ADP) [cytoplasm] + Orthophosphate [cytoplasm] + Hydron [cytoplasm] + Paltinose [cytoplasm]. Palatinose transport via ABC system, encoded by ((TTC1287 or TTC1286) and TTC1288) or ((TTC1628 or TTC1629) and TTC1627) or ((TTC0612 or TTC0613) and TTC0615).
- Adenosine 5'-triphosphate (ATP) [cytoplasm] + Water [cytoplasm] + D-Galactose [extracellular] => Adenosine 5'-diphosphate (ADP) [cytoplasm] + Orthophosphate [cytoplasm] + Hydron [cytoplasm] + D-Galactose [cytoplasm]. D-Galactose transport via ABC system, encoded by (TTC0326 or TTC0327) and TTC0328.
- Adenosine 5'-triphosphate (ATP) [cytoplasm] + Water [cytoplasm] + Lactose [extracellular] => Adenosine 5'-diphosphate (ADP) [cytoplasm] + Orthophosphate [cytoplasm] + Hydron [cytoplasm] + Lactose [cytoplasm]. Latose transport via ABC system, encoded by ((TTC1287 or TTC1286) and TTC1288) or ((TTC1628 or TTC1629) and TTC1627) or ((TTC0612 or TTC0613) and TTC0615).
- Adenosine 5'-triphosphate (ATP) [cytoplasm] + Water [cytoplasm] + Stachyose [extracellular] => Adenosine 5'-diphosphate (ADP) [cytoplasm] + Orthophosphate [cytoplasm] + Hydron [cytoplasm] + Stachyose [cytoplasm]. Stachyose transport via ABC system, encoded by ((TTC1287 or TTC1286) and TTC1288) or ((TTC1628 or TTC1629) and TTC1627) or ((TTC0612 or TTC0613) and TTC0615).
- Polyhydroxybutyrate [cytoplasm] => polyhydroxybutyrate [extracellular]. PHB transport, no gene assigned.
- Polyhydroxyvalerate [cytoplasm] => Polyhydroxyvalerate [extracellular]. PHV transport, no gene assigned.
- Polyhydroxyoctanoate [cytoplasm] => Polyhydroxyoctanoate [extracellular]. PHO transport, no gene assigned.
- Polyhydroxydecanoate [cytoplasm] => Polyhydroxydecanoate [extracellular]. PHD transport, no gene assigned.
- Polyhydodroxydecanoate [cytoplasm] => Polyhydodroxydecanoate [extracellular]. PHDD transport, no gene assigned.